Biased signaling of oxycodone and morphine
Oxycodone in the Opioid Epidemic: High ‘Liking’, ‘Wanting’, and Abuse Liability. Cherkaouia Kibaly, et al. Cell Mol Neurobiol. ;41(5):899-926. PMC8155122, F3

Opioid receptors are both pre- and post-synaptic and are coupled to the Gi/Go proteins. In contrast to morphine, oxycodone is speculated in this review to interact with sodium (Na+) allosteric sites on the mu opioid-receptor (MOR) and to act as an “efficacy-switch” in the receptor signal transduction. In acute pain conditions, the activation of MOR by either morphine or oxycodone triggers the classical intracellular Gi/Go-protein signaling pathway that leads to analgesia (; ; ) and the Protein Kinase C (PKC)-mediated signaling pathway that is responsible for the receptor desensitization. The classical Go/Gi-protein signaling pathway has already been extensively described in the literature: it leads to (1) the inhibition of the adenylyl cyclase (AC)/cyclic AMP (cAMP)/ protein kinase A (PKA) or the exchange protein directly activated by cAMP (EPAC) pathways (), (2) the stimulation of G protein-couple inwardly-rectifying potassium channels (GIRKs) and (3) the inhibition of voltage-gated calcium channels (Ca2+ conductance) causing a decreased neurotransmitter release from the pre-synaptic nerve terminal. After receptor activation, there is a progressive reduction in signal transduction which corresponds to MOR desensitization (). MOR desensitization by morphine and oxycodone is mainly PKC-dependent as it minimally engages GRK-ß-arrestin regulation like fentanyl (; ). However, unlike morphine, we hypothesize that oxycodone requires other pathways in addition to that of PKC to induce MOR desensitization. These potential additional PKC-independent pathways need to be determined, although specific signal transduction activated by oxycodone has already been demonstrated, such as the Epithelial growth factor receptor (EGFR)/ERK/Akt pathway in the context of oxidative stress ().The mechanism by which PKC mediates morphine- and oxycodone-promoted MOR desensitization is still not clear. Strong evidences suggest that morphine induces MOR desensitization through low level of receptor phosphorylation and activation of PKCα, γ and ε to induce ERK phosphorylation and tolerance (; ; ). After MOR activation, PKC can be stimulated by second messengers such as DAG and calcium made available thanks to PLC activation by GBßγ subunit, non-coupled tyrosine kinases, or small G protein (). Many substrates of PKC have been proposed including Phosphatidylethanolamine-binding protein 1 (PEBP1) which inhibits the MAPK/ERK pathway, scaffold proteins such as annexin 6 which also inhibits ERK activation, neurogranin and calmodulin whose stimulation by PKC leads to activation of CAMKII and TRPV1. These PKC-signaling signaling cascades of events are involved in the development of tolerance both in the spinal cord and the nucleus accumbens (NAc) (). PKC has also an important role in inhibition of receptor recycling (; ).

Possible Homo sapiens genes, matched automatically to the figure's text: PEBP1, TRPV1, EGFR
